GTPBP1: innate immunity interactions
Curated in InnateDB. Organism: Homo sapiens.

- APP interacts with GTPBP1 (physical association). protein array, PMID 21832049
- Complex of 10 interactors (physical association). anti tag coimmunoprecipitation, epithelial cell, embryonic kidney cell line, PMID 21903422